PRL1 (pleiotropic regulatory locus 1)
Arabidopsis thaliana, UbiBrowser, known E3 ligase substrates

E3 family: Other

Substrates (1):
- KIN10 (SNF1 kinase homolog 10): PMID 22199232
